Possible Homo sapiens genes, matched automatically to the figure's text: AGT, SMAD4, PROC, TNF, TF

Caption: Potential targets and mechanism of DON-induced reproductive injury in AGE-RAGE signaling pathway in diabetic complications
Paper: The Reproductive Toxicity Valuation of Deoxynivalenol: An Integrated Study from Network Toxicology, Molecular Docking, Molecular Dynamics Simulation and Single-Cell RNA Sequencing. Liguo Dou, et al. Int J Mol Sci. 2026 Apr;27(7). PMC13073763, F5
Pathway figure: Reproductive Toxicity Valuation of Deoxynivalenol: An Integrated Study from Network Toxicology, Molecular Docking, Molecular Dynamics Simulation and Single-Cell RNA Sequencing
